Tumor Intrinsic and Extrinsic Effects of Vactosertib
Novel therapies emerging in oncology to target the TGF-β pathway. Byung-Gyu Kim, et al. J Hematol Oncol. 2021;14:55. PMC8022551, Fig. 3

Tumor Intrinsic and Extrinsic Effects of Vactosertib. Vactosertib exerts potent antitumor effects (indicated in red) directly on cancer cells as well as on a number of other cell types
